Reaction: Coenzyme A + Apo-[acyl-carrier protein] <-> Adenosine 3',5'-bisphosphate + Holo-[acyl-carrier protein] (SABIO-RK)

Bacillus subtilis: holo-[acyl-carrier-protein] synthase (EC 2.7.8.7), acpS (P96618). Source: Mutational analysis of peptidyl carrier protein and acyl carrier protein synthase unveils residues involved in protein-protein recognition (PMID 15248752).
  Coenzyme A + Apo-[acyl-carrier protein] => Adenosine 3',5'-bisphosphate + Holo-[acyl-carrier protein]; rate law Michaelis-Menten; pH 8, 37 °C; concentration(Coenzyme A) 0.0001 M, concentration(Apo-[acyl-carrier protein]) 1e-06 to 0.000125 M, kcat 0.1167 ± 0.05 s^-1, concentration(unknown compound) 2.5e-08 M, Km(Apo-[acyl-carrier protein]) 7.81e-05 ± 1e-06 M
  Apo-[acyl-carrier protein] + Coenzyme A => Adenosine 3',5'-bisphosphate + Holo-[acyl-carrier protein]; rate law Michaelis-Menten; pH 8, 37 °C; concentration(Apo-[acyl-carrier protein]) 1e-06 to 0.000125 M, concentration(unknown compound) 2.5e-08 M, concentration(Coenzyme A) 0.0001 M, Km(Apo-[acyl-carrier protein]) 5.5e-05 ± 2e-06 M, kcat 0.25 ± 0.05 s^-1
  Coenzyme A + Apo-[acyl-carrier protein] => Adenosine 3',5'-bisphosphate + Holo-[acyl-carrier protein]; rate law Michaelis-Menten; pH 8, 37 °C; Km(Apo-[acyl-carrier protein]) 9.8e-05 ± 9e-06 M, concentration(Apo-[acyl-carrier protein]) 1e-06 to 0.000125 M, concentration(unknown compound) 2.5e-08 M, concentration(Coenzyme A) 0.0001 M, kcat 0.03333 ± 0.01667 s^-1
  Apo-[acyl-carrier protein] + Coenzyme A => Adenosine 3',5'-bisphosphate + Holo-[acyl-carrier protein]; rate law Michaelis-Menten; pH 8, 37 °C; concentration(Coenzyme A) 0.0001 M, kcat 0.08333 ± 0.01667 s^-1, Km(Apo-[acyl-carrier protein]) 8.5e-05 ± 8e-06 M, concentration(Apo-[acyl-carrier protein]) 1e-06 to 0.000125 M, concentration(unknown compound) 2.5e-08 M
  Apo-[acyl-carrier protein] + Coenzyme A => Holo-[acyl-carrier protein] + Adenosine 3',5'-bisphosphate; rate law Michaelis-Menten; pH 6, 37 °C; concentration(Coenzyme A) 0.0001 M, kcat 1.533 ± 0.08333 s^-1, concentration(Apo-[acyl-carrier protein]) 1e-06 to 0.000125 M, concentration(unknown compound) 2.5e-08 M, Km(Apo-[acyl-carrier protein]) 5.8e-06 ± 1e-06 M
  Coenzyme A + Apo-[acyl-carrier protein] => Holo-[acyl-carrier protein] + Adenosine 3',5'-bisphosphate; rate law Michaelis-Menten; pH 6, 37 °C; concentration(unknown compound) 2.5e-08 M, Km(Apo-[acyl-carrier protein]) 3.8e-06 ± 1e-06 M, concentration(Apo-[acyl-carrier protein]) 1e-06 to 0.000125 M, kcat 1.633 ± 0.03333 s^-1, concentration(Coenzyme A) 0.0001 M
  Coenzyme A + Apo-[acyl-carrier protein] => Holo-[acyl-carrier protein] + Adenosine 3',5'-bisphosphate; rate law Michaelis-Menten; pH 6, 37 °C; kcat 0.9167 ± 0.01667 s^-1, concentration(unknown compound) 2.5e-08 M, concentration(Apo-[acyl-carrier protein]) 1e-06 to 0.000125 M, concentration(Coenzyme A) 0.0001 M, Km(Apo-[acyl-carrier protein]) 2.1e-06 ± 1e-06 M
  Coenzyme A + Apo-[acyl-carrier protein] => Holo-[acyl-carrier protein] + Adenosine 3',5'-bisphosphate; rate law Michaelis-Menten; pH 6, 37 °C; concentration(Coenzyme A) 0.0001 M, kcat 0.8333 ± 0.01667 s^-1, Km(Apo-[acyl-carrier protein]) 3.2e-06 ± 1e-06 M, concentration(unknown compound) 2.5e-08 M, concentration(Apo-[acyl-carrier protein]) 1e-06 to 0.000125 M
  Coenzyme A + Apo-[acyl-carrier protein] => Adenosine 3',5'-bisphosphate + Holo-[acyl-carrier protein]; rate law Michaelis-Menten; pH 6, 37 °C; concentration(unknown compound) 2.5e-08 M, Km(Apo-[acyl-carrier protein]) 6.5e-06 ± 1e-06 M, kcat 0.8 ± 0.01667 s^-1, concentration(Coenzyme A) 0.0001 M, concentration(Apo-[acyl-carrier protein]) 1e-06 to 0.000125 M
  Apo-[acyl-carrier protein] + Coenzyme A => Holo-[acyl-carrier protein] + Adenosine 3',5'-bisphosphate; rate law Michaelis-Menten; pH 8.8, 37 °C; concentration(Coenzyme A) 0.0005 M, concentration(Apo-[acyl-carrier protein]) 2e-06 to 8e-06 M, kcat 0.02833 ± 0.001667 s^-1, Km(Apo-[acyl-carrier protein]) 1.4e-06 ± 3e-07 M, concentration(unknown compound) 4.9e-09 to 5.075e-07 M
  Apo-[acyl-carrier protein] + Coenzyme A => Holo-[acyl-carrier protein] + Adenosine 3',5'-bisphosphate; rate law Michaelis-Menten; pH 8.8, 37 °C; Km(Apo-[acyl-carrier protein]) 3.8e-05 ± 8e-06 M, concentration(Apo-[acyl-carrier protein]) 2e-05 to 0.0002 M, concentration(unknown compound) 4.9e-09 to 5.075e-07 M, concentration(Coenzyme A) 0.0005 M, kcat 0.2083 ± 0.01667 s^-1
  Coenzyme A + Apo-[acyl-carrier protein] => Adenosine 3',5'-bisphosphate + Holo-[acyl-carrier protein]; rate law Michaelis-Menten; pH 8.8, 37 °C; concentration(Coenzyme A) 0.0005 M, kcat 0.3667 ± 0.03333 s^-1, concentration(unknown compound) 4.9e-09 to 5.075e-07 M, concentration(Apo-[acyl-carrier protein]) 2e-06 to 8e-06 M, Km(Apo-[acyl-carrier protein]) 2e-07 ± 3e-07 M
  Coenzyme A + Apo-[acyl-carrier protein] => Holo-[acyl-carrier protein] + Adenosine 3',5'-bisphosphate; rate law Michaelis-Menten; pH 8.8, 37 °C; Km(Apo-[acyl-carrier protein]) 6.8e-05 ± 1.1e-05 M, kcat 2.083 ± 0.15 s^-1, concentration(unknown compound) 4.9e-09 to 5.075e-07 M, concentration(Apo-[acyl-carrier protein]) 2e-05 to 0.0002 M, concentration(Coenzyme A) 0.0005 M
  Coenzyme A + Apo-[acyl-carrier protein] => Adenosine 3',5'-bisphosphate + Holo-[acyl-carrier protein]; kcat 0.357 ± 0.016 s^-1, concentration(Apo-[acyl-carrier protein]) 1.9e-06 to 0.000235 M, concentration(Enzyme) 4.9e-09 to 5.075e-07 M, concentration(Coenzyme A) 0.0005 M, Km(Apo-[acyl-carrier protein]) 2.117e-05 M
  Coenzyme A + Apo-[acyl-carrier protein] => Holo-[acyl-carrier protein] + Adenosine 3',5'-bisphosphate; kcat 0.5223 s^-1, concentration(Coenzyme A) 0.0005 M, concentration(Enzyme) 4.9e-09 to 5.075e-07 M, concentration(Apo-[acyl-carrier protein]) 2e-06 to 0.000173 M, Km(Apo-[acyl-carrier protein]) 0.0001205 M
  Coenzyme A + Apo-[acyl-carrier protein] => Holo-[acyl-carrier protein] + Adenosine 3',5'-bisphosphate; concentration(Apo-[acyl-carrier protein]) 2e-06 to 3.4e-05 M, concentration(Coenzyme A) 0.0005 M, Km(Apo-[acyl-carrier protein]) 6.43e-06 M, kcat 1.608 s^-1, concentration(Enzyme) 4.9e-09 to 5.075e-07 M
  Coenzyme A + Apo-[acyl-carrier protein] => Holo-[acyl-carrier protein] + Adenosine 3',5'-bisphosphate; concentration(Apo-[acyl-carrier protein]) 1.74e-05 to 0.000173 M, Km(Apo-[acyl-carrier protein]) 2.577e-05 M, concentration(Coenzyme A) 0.0005 M, concentration(Enzyme) 4.9e-09 to 5.075e-07 M, kcat 2.558 ± 0.1667 s^-1
  Coenzyme A + Apo-[acyl-carrier protein] => Holo-[acyl-carrier protein] + Adenosine 3',5'-bisphosphate; concentration(Coenzyme A) 0.0005 M, kcat 0.209 ± 0.01567 s^-1, concentration(Enzyme) 4.9e-09 to 5.075e-07 M, Km(Apo-[acyl-carrier protein]) 2.266e-05 M, concentration(Apo-[acyl-carrier protein]) 2e-06 to 0.000173 M
  Apo-[acyl-carrier protein] + Coenzyme A => Holo-[acyl-carrier protein] + Adenosine 3',5'-bisphosphate; concentration(Apo-[acyl-carrier protein]) 2e-06 to 0.000173 M, concentration(Coenzyme A) 0.0005 M, Km(Apo-[acyl-carrier protein]) 2.941e-05 M, kcat 1.456 s^-1, concentration(Enzyme) 4.9e-09 to 5.075e-07 M
Saccharomyces cerevisiae: holo-[acyl-carrier-protein] synthase (EC 2.7.8.7), LYS5 (P50113), LYS2 (P07702). Source: Lysine biosynthesis in Saccharomyces cerevisiae: mechanism of alpha-aminoadipate reductase (Lys2) involves posttranslational phosphopantetheinylation by Lys5 (PMID 10320345).
  Apo-[acyl-carrier protein] + Coenzyme A => Adenosine 3',5'-bisphosphate + Holo-[acyl-carrier protein]; recombinant; pH 5.5, 37 °C; concentration(Apo-[acyl-carrier protein]) 0 to 4e-05 M, Km(Apo-[acyl-carrier protein]) 1e-06 M, Km(Coenzyme A) 1e-06 M, concentration(unknown compound) 2e-08 M, concentration(Coenzyme A) 0 to 8e-05 M, kcat 0.05 s^-1